Curated chemical-gene interactions, Comparative Toxicogenomics Database
Organism: organism not stated

The compound results in decreased activity of protein:
- F10, F2 (PMID 25325928)

Interactions in context:
- the compound inhibits the reaction [HMGB1 protein results in increased expression of IL6] (PMID 26224030)
- the compound inhibits the reaction [HMGB1 protein results in increased expression of TNF] (PMID 26224030)
- the compound inhibits the reaction [HMGB1 protein results in increased phosphorylation of MAPK1 protein] (PMID 26224030)
- the compound inhibits the reaction [HMGB1 protein results in increased phosphorylation of MAPK3 protein] (PMID 26224030)
- the compound inhibits the reaction [Lipopolysaccharides results in increased secretion of HMGB1 protein] (PMID 26224030)

Effects on cell and tissue processes:
- the compound inhibits the reaction [Batroxobin results in increased blood coagulation, fibrin clot formation], in Plasma (PMID 25325928)

Compound: aspalathin (MeSH C517016)
